Organism: Mycobacterium tuberculosis (strain ATCC 25177 / H37Ra)

Sub-pathway: CDP-diacylglycerol from sn-glycerol 3-phosphate
Step 1 of 3: Glycerol-3-phosphate acyltransferase, gene plsB (MRA_2507), UniProt A5U5H8, EC 2.3.1.15
  sn-glycerol 3-phosphate + an acyl-CoA = a 1-acyl-sn-glycero-3-phosphate + CoA [RHEA:15325]
  Location: Cell membrane; Peripheral membrane protein; Cytoplasmic side
  Evidence for the pathway: by sequence model

Pathway: CDP-diacylglycerol biosynthesis (phospholipid metabolism) in Mycobacterium tuberculosis (strain ATCC 25177 / H37Ra).
